Organism: Escherichia coli K-12 MG1655
Source: RegulonDB 14.5
Location: 1058084-1062398, forward strand
Promoter sequences: the transcription start is the capital letter

Genes in order:
1. torC (b0996): cytochrome c menaquinol dehydrogenase TorC
2. torA (b0997): trimethylamine N-oxide reductase 1
3. torD (b0998): trimethylamine-N-oxide reductase-specific chaperone

Transcription units:
- torC, torA, torD, from promoter torCp (sigma70), start -28 from torC, sequence gccgtaagccgttcatcctgaccagtgccgctgttcatatttgctcattaagatcgcttcActaaaccataattctacagg; activated by TorR-Pasp; repressed by NarL-phosphorylated. Unrated evidence, PMID 8576063, 8639717, 38193660, 29502970.

Operon: torCAD
